Reaction: an alcohol (MNXM730846) + an alpha amino acid (MNXM735841) = an alpha amino acid ester (MNXM739550) + H2O (WATER)
Not balanced or not checked.

The same reaction in each source database:
- MetaCyc: H2O + an alpha amino acid ester => an alcohol + an alpha amino acid + H+

Names: alpha-amino-acid esterase
EC numbers: 3.1.1.43 (alpha-amino-acid esterase)
Source identifiers: MetaCyc ALPHA-AMINO-ACID-ESTERASE-RXN
MetaNetX MNXR148595
